ABCD2 (ATP-binding cassette, sub-family D (ALD), member 2)
Signalling relations curated in SPIKE. Organism: Homo sapiens.

- Interacts with: PEX19 (Y2H) [PMID 10704444, 17145710]